Pathway figure: Utilization of CA by P
Paper: Cinnamic Acid, an Autoinducer of Its Own Biosynthesis, Is Processed via Hca Enzymes in Photorhabdus luminescens . Sabina Chalabaev, et al. Appl Environ Microbiol. 2008 Mar;74(6):1717-1725. PMC2268303, F1

Caption: Utilization of CA by P. luminescens (A) and E. coli (B). (A) Biosynthetic pathway of ST in P. luminescens (). CA, formed from phenylalanine, is a precursor of ST. (B) Pathway for the degradation of CA by E. coli (). Metabolites are as follows: cis-3-(3-carboxyethenyl)-3,5-cyclohexadiene-1,2-diol (I), 2,3-dihydroxycinnamic acid (II), 2-hydroxy-6-ketononatrienedioate (III), fumarate (IV), 2-keto-4-pentotenoic acid (V), 4-hydroxy-2-ketovaleric acid (VI), pyruvic acid (VII), acetaldehyde (VIII), and acetyl-CoA (IX). 3PP degradation is catalyzed by the same enzymes.
